ASAP1: innate immunity interactions
Curated in InnateDB. Organism: Homo sapiens.

PLCG1 interacts with ASAP1 (physical association). pull down, T cell, T-lymphocyte cell line, PMID 17474147; coimmunoprecipitation, T cell, T-lymphocyte cell line, PMID 17474147; peptide array, PMID 17474147